# ykuH to ykuI operon

Organism: Bacillus subtilis 168
Source: SubtiWiki

Genes in order:
1. ykuH (BSU_14080): unknown
2. ykuI (BSU_14090): c-di-GMP binding protein
